ModelSEED model template for microbial. Each reaction is followed by the functional roles that bring it into a model.

H2O + D-fructose-1-phosphate <=> Phosphate + beta-D-Fructose (rxn37439; gapfilling)
Glycerol-3-phosphate + Ubiquinone-9 => Glycerone-phosphate + ubiquinol(9) (rxn37440; gapfilling)
Glycerol-3-phosphate + Ubidecarenone => Glycerone-phosphate + ubiquinol(10) (rxn37441; gapfilling)
Glycerol-3-phosphate + Vitamin K1 => Glycerone-phosphate + Phytonadiol (rxn37445; gapfilling)
NADPH + O2 + H+ + 4,4-Dimethyl-5alpha-cholesta-8-en-3beta-ol => H2O + NADP + 4alpha-hydroxymethyl-4beta-methyl-5alpha-cholesta-8-en-3beta-ol (rxn37461; gapfilling)
NADH + O2 + H+ + 4,4-Dimethyl-5alpha-cholesta-8-en-3beta-ol => H2O + NAD + 4alpha-hydroxymethyl-4beta-methyl-5alpha-cholesta-8-en-3beta-ol (rxn37462; gapfilling)
NADPH + O2 + H+ + 4alpha-hydroxymethyl-4beta-methyl-5alpha-cholesta-8-en-3beta-ol => 2 H2O + NADP + 4alpha-formyl-4beta-methyl-5alpha-cholesta-8-en-3beta-ol (rxn37467; gapfilling)
NADH + O2 + H+ + 4alpha-hydroxymethyl-4beta-methyl-5alpha-cholesta-8-en-3beta-ol => 2 H2O + NAD + 4alpha-formyl-4beta-methyl-5alpha-cholesta-8-en-3beta-ol (rxn37468; gapfilling)
NADPH + O2 + 4alpha-formyl-4beta-methyl-5alpha-cholesta-8-en-3beta-ol => H2O + NADP + 4alpha-carboxy-4beta-methyl-5alpha-cholesta-8-en-3beta-ol (rxn37473; gapfilling)
NADH + O2 + 4alpha-formyl-4beta-methyl-5alpha-cholesta-8-en-3beta-ol => H2O + NAD + 4alpha-carboxy-4beta-methyl-5alpha-cholesta-8-en-3beta-ol (rxn37474; gapfilling)
NADP + 4alpha-carboxy-4beta-methyl-5alpha-cholesta-8-en-3beta-ol => NADPH + CO2 + 4alpha-methyl-5alpha-cholesta-8-en-3-one (rxn37479; gapfilling)
NAD + 4alpha-carboxy-4beta-methyl-5alpha-cholesta-8-en-3beta-ol => NADH + CO2 + 4alpha-methyl-5alpha-cholesta-8-en-3-one (rxn37480; gapfilling)
NADPH + O2 + H+ + 4alpha-methyl-cholesta-8-enol => H2O + NADP + 4alpha-hydroxymethyl-5alpha-cholesta-8-en-3beta-ol (rxn37481; gapfilling)
NADH + O2 + H+ + 4alpha-methyl-cholesta-8-enol => H2O + NAD + 4alpha-hydroxymethyl-5alpha-cholesta-8-en-3beta-ol (rxn37482; gapfilling)
NADPH + O2 + H+ + 4alpha-hydroxymethyl-5alpha-cholesta-8-en-3beta-ol => 2 H2O + NADP + 4alpha-formyl-5alpha-cholesta-8-en-3beta-ol (rxn37487; gapfilling)
NADH + O2 + H+ + 4alpha-hydroxymethyl-5alpha-cholesta-8-en-3beta-ol => 2 H2O + NAD + 4alpha-formyl-5alpha-cholesta-8-en-3beta-ol (rxn37488; gapfilling)
NADPH + O2 + 4alpha-formyl-5alpha-cholesta-8-en-3beta-ol => H2O + NADP + 4alpha-carboxy-5alpha-cholesta-8-en-3beta-ol (rxn37493; gapfilling)
NADH + O2 + 4alpha-formyl-5alpha-cholesta-8-en-3beta-ol => H2O + NAD + 4alpha-carboxy-5alpha-cholesta-8-en-3beta-ol (rxn37494; gapfilling)
NADP + 4alpha-carboxy-5alpha-cholesta-8-en-3beta-ol => NADPH + CO2 + 5alpha-cholesta-8-en-3-one (rxn37499; gapfilling)
NAD + 4alpha-carboxy-5alpha-cholesta-8-en-3beta-ol => NADH + CO2 + 5alpha-cholesta-8-en-3-one (rxn37500; gapfilling)
NADPH + O2 + H+ + 5alpha-Cholesta-7,24-dien-3beta-ol => 2 H2O + NADP + 7-Dehydrodesmosterol (rxn37501; gapfilling)
NADH + O2 + H+ + 5alpha-Cholesta-7,24-dien-3beta-ol => 2 H2O + NAD + 7-Dehydrodesmosterol (rxn37502; gapfilling)
NADH + O2 + H+ + 4alpha-hydroxymethyl-4beta-methyl-5alpha-cholesta-8,24-dien-3beta-ol => 2 H2O + NAD + 4alpha-formyl-4beta-methyl-5alpha-cholesta-8,24-dien-3beta-ol (rxn37510; gapfilling)
NADH + O2 + 4alpha-formyl-4beta-methyl-5alpha-cholesta-8,24-dien-3beta-ol => H2O + NAD + 4alpha-Methylzymosterol-4-carboxylate (rxn37515; gapfilling)
NADH + O2 + H+ + 4-methylzymosterol => H2O + NAD + 4alpha-hydroxymethyl-5alpha-cholesta-8,24-dien-3beta-ol (rxn37522; gapfilling)
NADH + O2 + H+ + 4alpha-hydroxymethyl-5alpha-cholesta-8,24-dien-3beta-ol => 2 H2O + NAD + 4alpha-formyl-5alpha-cholesta-8,24-dien-3beta-ol (rxn37527; gapfilling)
NADH + O2 + 4alpha-formyl-5alpha-cholesta-8,24-dien-3beta-ol => H2O + NAD + 4alpha-carboxy-5alpha-cholesta-8,24-dien-3beta-ol (rxn37532; gapfilling)
UDP-glucose + 5-methylthiopentylhydroximate => UDP + 4-Methylthiobutyl-desulfoglucosinolate (rxn37539; gapfilling)
UDP-glucose + 6-methylthiohexylhydroximate => UDP + 5-methylthiopentyldesulfoglucosinolate (rxn37540; gapfilling)
UDP-glucose + 7-methylthioheptylhydroximate => UDP + 6-methylthiohexyldesulfoglucosinolate (rxn37541; gapfilling)
UDP-glucose + 8-methylthiooctylhydroximate => UDP + 7-methylthioheptyldesulfoglucosinolate (rxn37542; gapfilling)
UDP-glucose + 9-methylthiononylhydroximate => UDP + 8-methylthiooctyldesulfoglucosinolate (rxn37543; gapfilling)
Shikimate + Vitamin K1 => 3-Dehydroshikimate + Phytonadiol (rxn37547; gapfilling)
Shikimate + p-Benzosemiquinone => H+ + Quinol + 3-Dehydroshikimate (rxn37548; gapfilling)
Shikimate + 2-Demethylmenaquinone 8 => 3-Dehydroshikimate + 2-Demethylmenaquinol 8 (rxn37549; gapfilling)
Shikimate + Ubiquinone-8 => 3-Dehydroshikimate + Ubiquinol-8 (rxn37551; gapfilling)
Shikimate + Ubiquinone-9 => 3-Dehydroshikimate + ubiquinol(9) (rxn37552; gapfilling)
Shikimate + Ubidecarenone => 3-Dehydroshikimate + ubiquinol(10) (rxn37553; gapfilling)
Succinate + Ubiquinone-9 <=> Fumarate + ubiquinol(9) (rxn37562; gapfilling)
Succinate + Ubidecarenone <=> Fumarate + ubiquinol(10) (rxn37563; gapfilling)
H2O + glycerol tripalmitate <=> H+ + Palmitate + 1,2-dipalmitoylglycerol (rxn37572; gapfilling)
t-butyl hydroperoxide + Red-Thioredoxin <=> H2O + n-Butanol + Ox-Thioredoxin (rxn37576; gapfilling)
ubiquinol(9) + 2 Cytochromes-C-Oxidized <=> 2 H+ + Ubiquinone-9 + 2 Cytochromes-C-Reduced (rxn37579; gapfilling)
2 H+ + Ubiquinone-8 + 2 Cytochromes-C-Reduced => 2 Cytochromes-C-Oxidized + ubiquinol(8) (rxn37580; gapfilling)
S-Dihydroorotate + Ubiquinone-8 => Orotate + ubiquinol(8) (rxn37588; gapfilling)
D-Lactate + Ubiquinone-8 => Pyruvate + ubiquinol(8) (rxn37594; gapfilling)
L-Malate + Ubiquinone-8 => Oxaloacetate + ubiquinol(8) (rxn37603; gapfilling)
NADH + H+ + Ubiquinone-8 => NAD + ubiquinol(8) (rxn37604; gapfilling)
Isopentenyldiphosphate + Farnesylfarnesylgeraniol => PPi + Solanesyl diphosphate (rxn37610; gapfilling)
9,9'-Di-cis-zeta-carotene + Ubiquinone-8 => 7,9,9'-tricis-Neurosporene + ubiquinol(8) (rxn37618; gapfilling)
Ubiquinone-8 + 7,9,9'-tricis-Neurosporene => 7,9,7',9'-Tetra-cis-lycopene + ubiquinol(8) (rxn37620; gapfilling)
NADPH + H+ + 3-oxo-docosapentaenoyl-CoA <=> NADP + 3-hydroxy-docosapentaenoyl-CoA (rxn37627; gapfilling)
NADH + H+ + 3-oxo-docosapentaenoyl-CoA <=> NAD + 3-hydroxy-docosapentaenoyl-CoA (rxn37628; gapfilling)
ubiquinol(9) + Oxidized-Ferroproteins <=> 2 H+ + Ubiquinone-9 + Reduced-Ferroproteins (rxn37629; gapfilling)
2 H+ + Ubiquinone-8 + Reduced-Ferroproteins => Oxidized-Ferroproteins + ubiquinol(8) (rxn37630; gapfilling)
Glycerol-3-phosphate + Ubiquinone-8 => Glycerone-phosphate + ubiquinol(8) (rxn37634; gapfilling)
Succinate + Ubiquinone-8 => Fumarate + ubiquinol(8) (rxn37641; gapfilling)
Ubiquinol-8 + 2 Cytochromes-C-Oxidized <=> 2 H+ + Ubiquinone-8 + 2 Cytochromes-C-Reduced (rxn37650; gapfilling)
NAD + Cis-vaccenoyl-ACPs <=> NADH + H+ + a cis-vaccen-2-enoyl-[acp] (rxn37651; gapfilling)
NAD + BCAA-dehydrogenase-DH-lipoyl <=> NADH + H+ + Oxo-glutarate-dehydrogenase-lipoyl (rxn37652; gapfilling)
NAD + BCAA-dehydrogenase-DH-lipoyl <=> NADH + H+ + Pyruvate-dehydrogenase-lipoate (rxn37653; gapfilling)
Glucose-1-phosphate + UDP-D-galactopyranose => UDP-glucose + D-Galactose 1-phosphate (rxn37681; gapfilling)
Pyruvate + L-Methionine <=> L-Alanine + 4-methylthio 2-oxobutyrate (rxn37695; gapfilling)
1-(9Z-octadecenoyl)-2-hexadecanoyl-3-O-beta-D-galactosyl-sn-glycerol + UDP-D-galactopyranose => UDP + H+ + 1-18:1-2-16:0-digalactosyldiacylglycerol (rxn37715; gapfilling)
1-(9Z,12Z-octadecadienoyl)-2-hexadecanoyl-3-O-beta-D-galactosyl-sn-glycerol + UDP-D-galactopyranose => UDP + H+ + 1-18:2-2-16:0-digalactosyldiacylglycerol (rxn37716; gapfilling)
1-(9Z,12Z,15Z-octadecatrienoyl)-2-hexadecanoyl-3-O-beta-D-galactosyl-sn-glycerol + UDP-D-galactopyranose => UDP + H+ + 1-18:3-2-16:0-digalactosyldiacylglycerol (rxn37717; gapfilling)
H2O + eicosapentaenoyl CoA => CoA + H+ + Eicosapentaenoic acid (rxn37727; gapfilling)
ETF-Oxidized + Short-Chain-234-Saturated-acyl-CoAs <=> ETF-Reduced + Short-Chain-Trans-23-Dehydroacyl-CoA (rxn37728; gapfilling)
UDP + H+ + 3-O-beta-D-glucosyl-daphnetin => UDP-GLUCOSE + 7,8-Dihydroxy-2H-1-benzopyran-2-one (rxn37729; gapfilling)
NH3 + H2O2 + alpha-Tolualdehyde => 2 H2O + H+ + (Z)-Phenylacetaldehyde oxime (rxn37732; gapfilling)
2 NADPH + 2 O2 + 2 L-Arginine + 2 H+ => 2 H2O + 2 NADP + 2 L-hydroxyarginine (rxn37733; gapfilling)
NADPH + 2 O2 + 2 L-hydroxyarginine => 2 H2O + NADP + H+ + 2 Citrulline + 2 NO (rxn37734; gapfilling)
H2O + Taxiphyllin <=> HCN + beta-D-Glucose + p-Hydroxybenzaldehyde (rxn37735; gapfilling)
Decanoyl-CoA + ETF-Oxidized <=> (2E)-Decenoyl-CoA + ETF-Reduced (rxn37738; gapfilling)
H+ + Acceptor + carlactone carboxylate <=> Donor-H2 + (+)-5-deoxystrigol (rxn37743; gapfilling)
H2O + 4-hydroxy-2-nonenal-glutathione conjugate => L-Glutamate + 4-hydroxy-2-nonenal-[Cys-Gly] conjugate (rxn37745; gapfilling)
H2O + 4-hydroxy-2-nonenal-[Cys-Gly] conjugate => Glycine + 4-hydroxy-2-nonenal-[L-Cys] conjugate (rxn37746; gapfilling)
3 O2 + 2 H+ + 4-methylzymosterol + 3 NADH-P-OR-NOP <=> 4 H2O + 4alpha-carboxy-5alpha-cholesta-8,24-dien-3beta-ol + 3 NAD-P-OR-NOP (rxn37748; gapfilling)
3 NADPH + 3 O2 + 2 H+ + 4-methylzymosterol => 4 H2O + 3 NADP + 4alpha-carboxy-5alpha-cholesta-8,24-dien-3beta-ol (rxn37749; gapfilling)
3 NADH + 3 O2 + 2 H+ + 4-methylzymosterol => 4 H2O + 3 NAD + 4alpha-carboxy-5alpha-cholesta-8,24-dien-3beta-ol (rxn37750; gapfilling)
3 O2 + 2 H+ + 4alpha-methyl-cholesta-8-enol + 3 NADH-P-OR-NOP <=> 4 H2O + 4alpha-carboxy-5alpha-cholesta-8-en-3beta-ol + 3 NAD-P-OR-NOP (rxn37751; gapfilling)
3 NADPH + 3 O2 + 2 H+ + 4alpha-methyl-cholesta-8-enol => 4 H2O + 3 NADP + 4alpha-carboxy-5alpha-cholesta-8-en-3beta-ol (rxn37752; gapfilling)
3 NADH + 3 O2 + 2 H+ + 4alpha-methyl-cholesta-8-enol => 4 H2O + 3 NAD + 4alpha-carboxy-5alpha-cholesta-8-en-3beta-ol (rxn37753; gapfilling)
3 O2 + 2 H+ + 4,4-Dimethyl-5alpha-cholesta-8-en-3beta-ol + 3 NADH-P-OR-NOP <=> 4 H2O + 4alpha-carboxy-4beta-methyl-5alpha-cholesta-8-en-3beta-ol + 3 NAD-P-OR-NOP (rxn37754; gapfilling)
3 NADPH + 3 O2 + 2 H+ + 4,4-Dimethyl-5alpha-cholesta-8-en-3beta-ol => 4 H2O + 3 NADP + 4alpha-carboxy-4beta-methyl-5alpha-cholesta-8-en-3beta-ol (rxn37755; gapfilling)
3 NADH + 3 O2 + 2 H+ + 4,4-Dimethyl-5alpha-cholesta-8-en-3beta-ol => 4 H2O + 3 NAD + 4alpha-carboxy-4beta-methyl-5alpha-cholesta-8-en-3beta-ol (rxn37756; gapfilling)
D-glucose-6-phosphate <=> beta-D-Fructose 6-phosphate (rxn37760; gapfilling)
O2 + 1-docosanol => H2O2 + docosanal (rxn37769; gapfilling)
O2 + 1-Triacontanol => H2O2 + triacontanal (rxn37775; gapfilling)
Ubiquinol-8 + Oxidized-Ferroproteins <=> 2 H+ + Ubiquinone-8 + Reduced-Ferroproteins (rxn37784; gapfilling)
NADPH + O2 + H+ + Linoleate => H2O + NADP + (+)-vernolate (rxn37801; gapfilling)
NADH + O2 + H+ + Linoleate => H2O + NAD + (+)-vernolate (rxn37802; gapfilling)
2 GSH + H+ + Arsenate <=> H2O + Oxidized glutathione + Arsenite (rxn37810; gapfilling)
Nonacosane => 1-nonacosanol (rxn37834; gapfilling)
Tritriacontane => 1-tritriacontanol (rxn37839; gapfilling)
26-hydroxyhexacosanoate => hexacosanoate (rxn37842; gapfilling)
H+ + tetradecanal <=> CO + Tridecane (rxn37844; gapfilling)
Docosanoate => 22-Hydroxydocosanoate (rxn37845; gapfilling)
H+ + docosanal <=> CO + heneicosane (rxn37846; gapfilling)
H+ + eicosanal <=> CO + n-nonadecane (rxn37847; gapfilling)
UDP + H+ + 1,2-(9Z,12Z-octadecadienoyl)-3-O-[alpha-D-galactosyl-(1->6)-O-beta-D-galactosyl]-sn-glycerol => UDP-galactose + 1,2-(9Z,12Z-octadecadienoyl)-3-O-beta-D-galactosyl-sn-glycerol (rxn37848; gapfilling)
UDP + H+ + 1-(9Z,12Z-octadecenoyl)-2-(9Z,12Z,15Z-octadecatrienoyl)-3-O-[alpha-D-galactosyl-(1->6)-O-beta-D-galactosyl]-sn-glycerol => UDP-galactose + 1-(9Z,12Z-octadecadienoyl)-2-(9Z,12Z,15Z-octadecatrienoyl)-3-O-beta-D-galactosyl-sn-glycerol (rxn37849; gapfilling)
UDP + H+ + 1-18:3-2-18:2-digalactosyldiacylglycerol => UDP-galactose + 1-18:3-2-18:2-monogalactosyldiacylglycerol (rxn37850; gapfilling)
UDP + H+ + 1,2-(9Z,12Z,15Z-octadecatrienoyl)-3-O-[alpha-D-galactosyl-(1->6)-O-beta-D-galactosyl]-sn-glycerol => UDP-galactose + 1,2-(9Z,12Z,15Z-octadecatrienoyl)-3-O-beta-D-galactosyl-sn-glycerol (rxn37851; gapfilling)
L-Serine + 1-(9Z,12Z-octadecadienoyl)-2-(9Z,12Z,15Z-octadecatrienoyl)-sn-glycero-3-phosphoethanolamine <=> Aminoethanol + 1-(9Z,12Z-octadecadienoyl)-2-(9Z,12Z,15Z-octadecatrienoyl)-sn-glycero-3-phosphoserine (rxn37852; gapfilling)
L-Serine + 1-22:0-2-18:2-phosphatidylethanolamine <=> Aminoethanol + 1-22:0-2-18:2-phosphatidylserine (rxn37853; gapfilling)
NADPH + 3 H+ + Myristoyl-CoA <=> NADP + CoA + 1-tetradecanol (rxn37854; gapfilling)
H2O + NADP + Salicylaldehyde <=> NADPH + 2 H+ + SALC (rxn37855; gapfilling)
Lecithin + Sterols <=> Steryl-Esters + 1-Acylglycero-Phosphocholines (rxn37914; gapfilling)
CMP-N-acetylneuraminate + D-Galactosyl-1,4-N-acetyl-beta-D-glucosaminyl-1,3-beta-D-galactosyl- 1,4-beta-D-glucosylceramide <=> CMP + H+ + ACETYLNEURAMINYL-23-BETA-D-GALACTOSYL-ET (rxn37931; gapfilling)
H2O + NADP + Heptanal => NADPH + 10 H+ + Benzoate (rxn38035; gapfilling)
H2O + NAD + Heptanal => NADH + 10 H+ + Benzoate (rxn38036; gapfilling)
beta-D-Galactosyl-R + GUANOSINE_DIPHOSPHATE_FUCOSE <=> GDP + H+ + alpha-L-Fucosyl-(1->2)-D-galactosyl-R (rxn38108; gapfilling)
H2O + Lecithin <=> 2-Acylglycero-Phosphocholines + Carboxylates (rxn38261; gapfilling)
H2O + Long-linear-glucans <=> 2 Short-glucans (rxn38364; gapfilling)
O2 + 2 L-Ascorbate => 2 H2O + 2 Ascorbate radical (rxn38371; gapfilling)
O2 + H+ + 4beta-Hydroxymethyl-4alpha-methyl-5alpha-cholest-7-en-3beta-ol + NADH-P-OR-NOP <=> 2 H2O + 3beta-Hydroxy-4beta-methyl-5alpha-cholest-7-ene-4alpha-carbaldehyde + NAD-P-OR-NOP (rxn38403; gapfilling)
NADP + 2 H+ + 3-oxo-petroselinoyl-ACPs <=> NADPH + R-3-hydroxypetroselinoyl-ACPs (rxn38495; gapfilling)
L-Cysteine + Sulfur-Carrier-Proteins-ThiI <=> L-Alanine + Sulfurylated-ThiI (rxn38508; gapfilling)
Malonyl-acyl-carrierprotein- + arachidoyl-CoA <=> CoA + CO2 + 3-oxo-behenoyl-ACPs (rxn38629; gapfilling)
Pyridoxal phosphate + L-Glutamate => L-Glutamine + Glycerone-phosphate + D-Ribulose5-phosphate (rxn38690; gapfilling)
GTP + Thiamin => GDP + TPP (rxn38700; gapfilling)
Nicotinamide + 2-carboxylate-4-methyl-5-beta-(ethyl adenosine 5-diphosphate) thiazole => NAD + Glycine + L-Cysteine (rxn38703; gapfilling)
O2 + Supraene + Donor-H2 <=> H2O + Squalene 2,3-oxide + Acceptor (rxn38712; gapfilling)
S-Adenosyl-L-methionine + tRNA-Holder <=> S-Adenosyl-homocysteine + tRNAs-with-N7-methyl-guanine (rxn38815; gapfilling)
NADPH + (E)-4-hydroxy-3-methylbut 2-en-1-yl diphosphate => H2O + NADP + 2 H+ + Isopentenyldiphosphate (rxn38843; gapfilling)
NADH + (E)-4-hydroxy-3-methylbut 2-en-1-yl diphosphate => H2O + NAD + 2 H+ + Isopentenyldiphosphate (rxn38844; gapfilling)
Pyruvate + Menaquinol 8 => L-Lactate + VITAMIN_K_2 (rxn38846; gapfilling)
L-Lactate + Ubiquinone-8 => Pyruvate + ubiquinol(8) (rxn38847; gapfilling)
ADP + Bisdiphospho-myo-inositol-polyphosphates => ATP + 2 H+ + 5-PP-InsP5 (rxn38852; gapfilling)
H2O + dATP => PPi + 2 H+ + cAMP (rxn38856; gapfilling)
H2O + dGTP => PPi + 2 H+ + cGMP (rxn38857; gapfilling)
L-Serine + 2-Oxobutyrate => H2O + H+ + N-Acetyl-L-glutamate (rxn38863; gapfilling)
L-Threonine + D-Lactate => H2O + 3 H+ + N-Acetyl-L-glutamate (rxn38864; gapfilling)
L-Lactate + L-Threonine => H2O + 3 H+ + N-Acetyl-L-glutamate (rxn38865; gapfilling)
Pyruvate + L-Threonine => H2O + H+ + N-Acetyl-L-glutamate (rxn38866; gapfilling)
dGTP + Deoxycytidine <=> ADP + H+ + dCMP (rxn38867; gapfilling)
ATP + Deoxycytidine => H+ + dCMP + dGDP (rxn38868; gapfilling)
S-Dihydroorotate + beta-Tocopherol <=> 2 H+ + Orotate + 2,3-Dimethyl-5-phytylquinol (rxn38869; gapfilling)
S-Dihydroorotate + coenzyme-Q7 => Orotate + ubiquinol(7) (rxn38870; gapfilling)
S-Dihydroorotate + delta-Tocopherol <=> 2 H+ + Orotate + 2-Methyl-6-phytylquinol (rxn38872; gapfilling)
S-Dihydroorotate + gamma-Tocopherol <=> 2 H+ + Orotate + 2,3-Dimethyl-5-phytylquinol (rxn38873; gapfilling)
S-Dihydroorotate + Ubiquinone-6 => Orotate + QH2 (rxn38874; gapfilling)
ATP + L-Glutamate + Tetrahydrofolyl-[Glu](2) => ADP + Phosphate + H+ + tetrahydropteroyl tri-L-glutamate (rxn38875; gapfilling)
beta-D-Glucose + coenzyme-Q7 => Gluconolactone + ubiquinol(7) (rxn38876; gapfilling)
beta-D-Glucose + Ubiquinone-6 => Gluconolactone + QH2 (rxn38877; gapfilling)
beta-D-Glucose + Ubiquinone-8 => Gluconolactone + ubiquinol(8) (rxn38878; gapfilling)
ATP + alpha-D-Galactose => ADP + H+ + D-Hexose 6-phosphate (rxn38879; gapfilling)
ATP + D-Galactose => ADP + H+ + D-Hexose 6-phosphate (rxn38880; gapfilling)
ATP + D-Glucose => ADP + H+ + D-Hexose 6-phosphate (rxn38881; gapfilling)
ATP + D-Fructose => ADP + H+ + D-Hexose 6-phosphate (rxn38882; gapfilling)
ATP + beta D-Galactose => ADP + H+ + D-Hexose 6-phosphate (rxn38883; gapfilling)
ATP + MANNOSE => ADP + H+ + D-Hexose 6-phosphate (rxn38884; gapfilling)
H2O + O2 + L-Alanine => NH3 + Pyruvate + H2O2 (rxn38886; gapfilling)
L-Lactate + beta-Tocopherol <=> Pyruvate + 2 H+ + 2,3-Dimethyl-5-phytylquinol (rxn38891; gapfilling)
L-Lactate + coenzyme-Q7 <=> Pyruvate + ubiquinol(7) (rxn38892; gapfilling)
L-Lactate + Ubiquinone-9 <=> Pyruvate + ubiquinol(9) (rxn38893; gapfilling)
L-Lactate + Ubidecarenone <=> Pyruvate + ubiquinol(10) (rxn38894; gapfilling)
L-Lactate + delta-Tocopherol <=> Pyruvate + 2 H+ + 2-Methyl-6-phytylquinol (rxn38895; gapfilling)
L-Lactate + gamma-Tocopherol <=> Pyruvate + 2 H+ + 2,3-Dimethyl-5-phytylquinol (rxn38896; gapfilling)
L-Lactate + Ubiquinone-6 => Pyruvate + QH2 (rxn38897; gapfilling)
Isopentenyldiphosphate + Solanesyl diphosphate => PPi + all-trans-Decaprenyl diphosphate (rxn38904; gapfilling)
Ornithine + 4-methylthio 2-oxobutyrate <=> L-Methionine + L-Glutamate5-semialdehyde (rxn38905; gapfilling)
Glyoxalate + Ornithine <=> Glycine + L-Glutamate5-semialdehyde (rxn38906; gapfilling)
Pyruvate + Ornithine <=> L-Alanine + L-Glutamate5-semialdehyde (rxn38907; gapfilling)
Ornithine + p-hydroxyphenylpyruvate <=> L-Tyrosine + L-Glutamate5-semialdehyde (rxn38908; gapfilling)
Glyoxalate + H+ => CO2 + Formaldehyde (rxn38911; gapfilling)
UDP-galactose + 1-(9Z-octadecenoyl)-2-hexadecanoyl-3-O-beta-D-galactosyl-sn-glycerol <=> UDP + 3 H+ + 1-18:2-2-16:0-digalactosyldiacylglycerol (rxn38912; gapfilling)
UDP-galactose + 1-(9Z-octadecenoyl)-2-hexadecanoyl-3-O-beta-D-galactosyl-sn-glycerol <=> UDP + 5 H+ + 1-18:3-2-16:0-digalactosyldiacylglycerol (rxn38913; gapfilling)
UDP-galactose + 1-(9Z-octadecenoyl)-2-hexadecanoyl-3-O-beta-D-galactosyl-sn-glycerol <=> UDP + 3 H+ + 1-16:0-2-18:2-digalactosyldiacylglycerol (rxn38914; gapfilling)
UDP-galactose + 1-(9Z-octadecenoyl)-2-hexadecanoyl-3-O-beta-D-galactosyl-sn-glycerol <=> UDP + 5 H+ + 1-16:0-2-18:3-digalactosyldiacylglycerol (rxn38915; gapfilling)
UDP-galactose + H+ + 1-(9Z-octadecenoyl)-2-(7Z-hexadecenoyl)-3-O-beta-D-galactosyl-sn-glycerol, <=> UDP + 1-18:1-2-16:0-digalactosyldiacylglycerol (rxn38916; gapfilling)
UDP-galactose + 1-(9Z-octadecenoyl)-2-(7Z-hexadecenoyl)-3-O-beta-D-galactosyl-sn-glycerol, <=> UDP + H+ + 1-18:2-2-16:0-digalactosyldiacylglycerol (rxn38917; gapfilling)
UDP-galactose + 1-(9Z-octadecenoyl)-2-(7Z-hexadecenoyl)-3-O-beta-D-galactosyl-sn-glycerol, <=> UDP + 3 H+ + 1-18:3-2-16:0-digalactosyldiacylglycerol (rxn38918; gapfilling)
UDP-galactose + 1-(9Z-octadecenoyl)-2-(7Z-hexadecenoyl)-3-O-beta-D-galactosyl-sn-glycerol, <=> UDP + H+ + 1-16:0-2-18:2-digalactosyldiacylglycerol (rxn38919; gapfilling)
UDP-galactose + 1-(9Z-octadecenoyl)-2-(7Z-hexadecenoyl)-3-O-beta-D-galactosyl-sn-glycerol, <=> UDP + 3 H+ + 1-16:0-2-18:3-digalactosyldiacylglycerol (rxn38920; gapfilling)
UDP-galactose + 5 H+ + 1-(9Z,12Z-octadecadienoyl)-2-(7Z,10Z-hexadecadienoyl)-3-O-beta-D-galactosyl-sn-glycerol => UDP + 1-18:1-2-16:0-digalactosyldiacylglycerol (rxn38921; gapfilling)
UDP-galactose + 3 H+ + 1-(9Z,12Z-octadecadienoyl)-2-(7Z,10Z-hexadecadienoyl)-3-O-beta-D-galactosyl-sn-glycerol <=> UDP + 1-18:2-2-16:0-digalactosyldiacylglycerol (rxn38922; gapfilling)
UDP-galactose + H+ + 1-(9Z,12Z-octadecadienoyl)-2-(7Z,10Z-hexadecadienoyl)-3-O-beta-D-galactosyl-sn-glycerol <=> UDP + 1-18:3-2-16:0-digalactosyldiacylglycerol (rxn38923; gapfilling)
UDP-galactose + 3 H+ + 1-(9Z,12Z-octadecadienoyl)-2-(7Z,10Z-hexadecadienoyl)-3-O-beta-D-galactosyl-sn-glycerol <=> UDP + 1-16:0-2-18:2-digalactosyldiacylglycerol (rxn38924; gapfilling)
UDP-galactose + H+ + 1-(9Z,12Z-octadecadienoyl)-2-(7Z,10Z-hexadecadienoyl)-3-O-beta-D-galactosyl-sn-glycerol <=> UDP + 1-16:0-2-18:3-digalactosyldiacylglycerol (rxn38925; gapfilling)
UDP-galactose + 9 H+ + 1-(9Z,12Z,15Z-octadecatrienoyl)-2-(7Z,10Z,13Z-hexadecatrienoyl)-3-O-beta-D-galactosyl-sn-glycerol => UDP + 1-18:1-2-16:0-digalactosyldiacylglycerol (rxn38926; gapfilling)
UDP-galactose + 7 H+ + 1-(9Z,12Z,15Z-octadecatrienoyl)-2-(7Z,10Z,13Z-hexadecatrienoyl)-3-O-beta-D-galactosyl-sn-glycerol => UDP + 1-18:2-2-16:0-digalactosyldiacylglycerol (rxn38927; gapfilling)
UDP-galactose + 5 H+ + 1-(9Z,12Z,15Z-octadecatrienoyl)-2-(7Z,10Z,13Z-hexadecatrienoyl)-3-O-beta-D-galactosyl-sn-glycerol => UDP + 1-18:3-2-16:0-digalactosyldiacylglycerol (rxn38928; gapfilling)
UDP-galactose + 7 H+ + 1-(9Z,12Z,15Z-octadecatrienoyl)-2-(7Z,10Z,13Z-hexadecatrienoyl)-3-O-beta-D-galactosyl-sn-glycerol => UDP + 1-16:0-2-18:2-digalactosyldiacylglycerol (rxn38929; gapfilling)
UDP-galactose + 5 H+ + 1-(9Z,12Z,15Z-octadecatrienoyl)-2-(7Z,10Z,13Z-hexadecatrienoyl)-3-O-beta-D-galactosyl-sn-glycerol => UDP + 1-16:0-2-18:3-digalactosyldiacylglycerol (rxn38930; gapfilling)
UDP-galactose + H+ + 1-(9Z,12Z-octadecadienoyl)-2-hexadecanoyl-3-O-beta-D-galactosyl-sn-glycerol <=> UDP + 1-18:1-2-16:0-digalactosyldiacylglycerol (rxn38931; gapfilling)
UDP-galactose + 1-(9Z,12Z-octadecadienoyl)-2-hexadecanoyl-3-O-beta-D-galactosyl-sn-glycerol <=> UDP + 3 H+ + 1-18:3-2-16:0-digalactosyldiacylglycerol (rxn38932; gapfilling)
UDP-galactose + 1-(9Z,12Z-octadecadienoyl)-2-hexadecanoyl-3-O-beta-D-galactosyl-sn-glycerol <=> UDP + H+ + 1-16:0-2-18:2-digalactosyldiacylglycerol (rxn38933; gapfilling)
UDP-galactose + 1-(9Z,12Z-octadecadienoyl)-2-hexadecanoyl-3-O-beta-D-galactosyl-sn-glycerol <=> UDP + 3 H+ + 1-16:0-2-18:3-digalactosyldiacylglycerol (rxn38934; gapfilling)
UDP-galactose + 3 H+ + 1-(9Z,12Z,15Z-octadecatrienoyl)-2-hexadecanoyl-3-O-beta-D-galactosyl-sn-glycerol <=> UDP + 1-18:1-2-16:0-digalactosyldiacylglycerol (rxn38935; gapfilling)
UDP-galactose + H+ + 1-(9Z,12Z,15Z-octadecatrienoyl)-2-hexadecanoyl-3-O-beta-D-galactosyl-sn-glycerol <=> UDP + 1-18:2-2-16:0-digalactosyldiacylglycerol (rxn38936; gapfilling)
UDP-galactose + H+ + 1-(9Z,12Z,15Z-octadecatrienoyl)-2-hexadecanoyl-3-O-beta-D-galactosyl-sn-glycerol <=> UDP + 1-16:0-2-18:2-digalactosyldiacylglycerol (rxn38937; gapfilling)
UDP-galactose + 1-(9Z,12Z,15Z-octadecatrienoyl)-2-hexadecanoyl-3-O-beta-D-galactosyl-sn-glycerol <=> UDP + H+ + 1-16:0-2-18:3-digalactosyldiacylglycerol (rxn38938; gapfilling)
UDP-galactose + 3 H+ + 1-(9Z,12Z-octadecadienoyl)-2-(7Z-hexadecenoyl)-3-O-beta-D-galactosyl-sn-glycerol <=> UDP + 1-18:1-2-16:0-digalactosyldiacylglycerol (rxn38939; gapfilling)
UDP-galactose + H+ + 1-(9Z,12Z-octadecadienoyl)-2-(7Z-hexadecenoyl)-3-O-beta-D-galactosyl-sn-glycerol <=> UDP + 1-18:2-2-16:0-digalactosyldiacylglycerol (rxn38940; gapfilling)
UDP-galactose + 1-(9Z,12Z-octadecadienoyl)-2-(7Z-hexadecenoyl)-3-O-beta-D-galactosyl-sn-glycerol <=> UDP + H+ + 1-18:3-2-16:0-digalactosyldiacylglycerol (rxn38941; gapfilling)
UDP-galactose + H+ + 1-(9Z,12Z-octadecadienoyl)-2-(7Z-hexadecenoyl)-3-O-beta-D-galactosyl-sn-glycerol <=> UDP + 1-16:0-2-18:2-digalactosyldiacylglycerol (rxn38942; gapfilling)
UDP-galactose + 1-(9Z,12Z-octadecadienoyl)-2-(7Z-hexadecenoyl)-3-O-beta-D-galactosyl-sn-glycerol <=> UDP + H+ + 1-16:0-2-18:3-digalactosyldiacylglycerol (rxn38943; gapfilling)
UDP-galactose + 5 H+ + 1-(9Z,12Z,15Z-octadecatrienoyl)-2-(7Z-hexadecenoyl)-3-O-beta-D-galactosyl-sn-glycerol => UDP + 1-18:1-2-16:0-digalactosyldiacylglycerol (rxn38944; gapfilling)
UDP-galactose + 3 H+ + 1-(9Z,12Z,15Z-octadecatrienoyl)-2-(7Z-hexadecenoyl)-3-O-beta-D-galactosyl-sn-glycerol <=> UDP + 1-18:2-2-16:0-digalactosyldiacylglycerol (rxn38945; gapfilling)
UDP-galactose + H+ + 1-(9Z,12Z,15Z-octadecatrienoyl)-2-(7Z-hexadecenoyl)-3-O-beta-D-galactosyl-sn-glycerol <=> UDP + 1-18:3-2-16:0-digalactosyldiacylglycerol (rxn38946; gapfilling)
UDP-galactose + 3 H+ + 1-(9Z,12Z,15Z-octadecatrienoyl)-2-(7Z-hexadecenoyl)-3-O-beta-D-galactosyl-sn-glycerol <=> UDP + 1-16:0-2-18:2-digalactosyldiacylglycerol (rxn38947; gapfilling)
UDP-galactose + H+ + 1-(9Z,12Z,15Z-octadecatrienoyl)-2-(7Z-hexadecenoyl)-3-O-beta-D-galactosyl-sn-glycerol <=> UDP + 1-16:0-2-18:3-digalactosyldiacylglycerol (rxn38948; gapfilling)
UDP-galactose + 3 H+ + 1-(9Z-octadecenoyl)-2-(7Z,10Z-hexadecadienoyl)-3-O-beta-D-galactosyl-sn-glycerol <=> UDP + 1-18:1-2-16:0-digalactosyldiacylglycerol (rxn38949; gapfilling)
UDP-galactose + H+ + 1-(9Z-octadecenoyl)-2-(7Z,10Z-hexadecadienoyl)-3-O-beta-D-galactosyl-sn-glycerol <=> UDP + 1-18:2-2-16:0-digalactosyldiacylglycerol (rxn38950; gapfilling)
UDP-galactose + 1-(9Z-octadecenoyl)-2-(7Z,10Z-hexadecadienoyl)-3-O-beta-D-galactosyl-sn-glycerol <=> UDP + H+ + 1-18:3-2-16:0-digalactosyldiacylglycerol (rxn38951; gapfilling)
UDP-galactose + H+ + 1-(9Z-octadecenoyl)-2-(7Z,10Z-hexadecadienoyl)-3-O-beta-D-galactosyl-sn-glycerol <=> UDP + 1-16:0-2-18:2-digalactosyldiacylglycerol (rxn38952; gapfilling)
UDP-galactose + 1-(9Z-octadecenoyl)-2-(7Z,10Z-hexadecadienoyl)-3-O-beta-D-galactosyl-sn-glycerol <=> UDP + H+ + 1-16:0-2-18:3-digalactosyldiacylglycerol (rxn38953; gapfilling)
UDP-galactose + 7 H+ + 1-(9Z,12Z,15Z-octadecatrienoyl)-2-(7Z,10Z-hexadecadienoyl)-3-O-beta-D-galactosyl-sn-glycerol => UDP + 1-18:1-2-16:0-digalactosyldiacylglycerol (rxn38954; gapfilling)
UDP-galactose + 5 H+ + 1-(9Z,12Z,15Z-octadecatrienoyl)-2-(7Z,10Z-hexadecadienoyl)-3-O-beta-D-galactosyl-sn-glycerol => UDP + 1-18:2-2-16:0-digalactosyldiacylglycerol (rxn38955; gapfilling)
UDP-galactose + 3 H+ + 1-(9Z,12Z,15Z-octadecatrienoyl)-2-(7Z,10Z-hexadecadienoyl)-3-O-beta-D-galactosyl-sn-glycerol <=> UDP + 1-18:3-2-16:0-digalactosyldiacylglycerol (rxn38956; gapfilling)
UDP-galactose + 5 H+ + 1-(9Z,12Z,15Z-octadecatrienoyl)-2-(7Z,10Z-hexadecadienoyl)-3-O-beta-D-galactosyl-sn-glycerol => UDP + 1-16:0-2-18:2-digalactosyldiacylglycerol (rxn38957; gapfilling)
UDP-galactose + 3 H+ + 1-(9Z,12Z,15Z-octadecatrienoyl)-2-(7Z,10Z-hexadecadienoyl)-3-O-beta-D-galactosyl-sn-glycerol <=> UDP + 1-16:0-2-18:3-digalactosyldiacylglycerol (rxn38958; gapfilling)
UDP-galactose + 5 H+ + 1-(9Z-octadecenoyl)-2-(7Z,10Z,13Z-hexadecatrienoyl)-3-O-beta-D-galactosyl-sn-glycerol => UDP + 1-18:1-2-16:0-digalactosyldiacylglycerol (rxn38959; gapfilling)
UDP-galactose + 3 H+ + 1-(9Z-octadecenoyl)-2-(7Z,10Z,13Z-hexadecatrienoyl)-3-O-beta-D-galactosyl-sn-glycerol <=> UDP + 1-18:2-2-16:0-digalactosyldiacylglycerol (rxn38960; gapfilling)
UDP-galactose + H+ + 1-(9Z-octadecenoyl)-2-(7Z,10Z,13Z-hexadecatrienoyl)-3-O-beta-D-galactosyl-sn-glycerol <=> UDP + 1-18:3-2-16:0-digalactosyldiacylglycerol (rxn38961; gapfilling)
UDP-galactose + 3 H+ + 1-(9Z-octadecenoyl)-2-(7Z,10Z,13Z-hexadecatrienoyl)-3-O-beta-D-galactosyl-sn-glycerol <=> UDP + 1-16:0-2-18:2-digalactosyldiacylglycerol (rxn38962; gapfilling)
UDP-galactose + H+ + 1-(9Z-octadecenoyl)-2-(7Z,10Z,13Z-hexadecatrienoyl)-3-O-beta-D-galactosyl-sn-glycerol <=> UDP + 1-16:0-2-18:3-digalactosyldiacylglycerol (rxn38963; gapfilling)
UDP-galactose + 7 H+ + 1-(9Z,12Z-octadecadienoyl)-2-(7Z,10Z,13Z-hexadecatrienoyl)-3-O-beta-D-galactosyl-sn-glycerol => UDP + 1-18:1-2-16:0-digalactosyldiacylglycerol (rxn38964; gapfilling)
UDP-galactose + 5 H+ + 1-(9Z,12Z-octadecadienoyl)-2-(7Z,10Z,13Z-hexadecatrienoyl)-3-O-beta-D-galactosyl-sn-glycerol => UDP + 1-18:2-2-16:0-digalactosyldiacylglycerol (rxn38965; gapfilling)
UDP-galactose + 3 H+ + 1-(9Z,12Z-octadecadienoyl)-2-(7Z,10Z,13Z-hexadecatrienoyl)-3-O-beta-D-galactosyl-sn-glycerol <=> UDP + 1-18:3-2-16:0-digalactosyldiacylglycerol (rxn38966; gapfilling)
UDP-galactose + 5 H+ + 1-(9Z,12Z-octadecadienoyl)-2-(7Z,10Z,13Z-hexadecatrienoyl)-3-O-beta-D-galactosyl-sn-glycerol => UDP + 1-16:0-2-18:2-digalactosyldiacylglycerol (rxn38967; gapfilling)
UDP-galactose + 3 H+ + 1-(9Z,12Z-octadecadienoyl)-2-(7Z,10Z,13Z-hexadecatrienoyl)-3-O-beta-D-galactosyl-sn-glycerol <=> UDP + 1-16:0-2-18:3-digalactosyldiacylglycerol (rxn38968; gapfilling)
ATP + CoA + 4 H+ + Linoleate => PPi + AMP + strcoa (rxn38975; gapfilling)
ATP + CoA + 6 H+ + Linolenate => PPi + AMP + strcoa (rxn38976; gapfilling)
ATP + CoA + 2 H+ + Oleate => PPi + AMP + strcoa (rxn38977; gapfilling)
2 H+ + Ubiquinone-8 <=> Ubiquinol-8 (rxn38983; gapfilling)
2 H+ + Ubiquinone-9 <=> ubiquinol(9) (rxn38984; gapfilling)
2 H+ + Ubidecarenone <=> ubiquinol(10) (rxn38985; gapfilling)
2 H+ + Ubiquinone-6 => QH2 (rxn38986; gapfilling)
2 H+ + Ubiquinone-8 => ubiquinol(8) (rxn38987; gapfilling)
Glycerol-3-phosphate + coenzyme-Q7 => Glycerone-phosphate + ubiquinol(7) (rxn38988; gapfilling)
Glycerol-3-phosphate + Ubiquinone-6 => Glycerone-phosphate + Ubiquinol-6 (rxn38990; gapfilling)
Succinate + Ubiquinone-6 => Fumarate + Ubiquinol-6 (rxn38995; gapfilling)
H2O + UDP-galactose => 2 H+ + Glucose-1-phosphate + UMP (rxn38996; gapfilling)
H2O + UDP-GLUCOSE => 2 H+ + Glucose-1-phosphate + UMP (rxn38997; gapfilling)
NADPH + 2'-Deoxymugineic acid => NADP + 3 H+ + 3''-Deamino-3''-oxonicotianamine (rxn38998; gapfilling)
NADH + 2'-Deoxymugineic acid => NAD + 3 H+ + 3''-Deamino-3''-oxonicotianamine (rxn38999; gapfilling)
S-Dihydroorotate + p-Benzosemiquinone => H+ + Orotate + Quinol (rxn39000; gapfilling)
O2 + 4 Catechol + Quinol => 2 H2O + H+ + 5 p-Benzosemiquinone (rxn39004; gapfilling)
2 NADH + p-Benzosemiquinone => 2 NAD + H+ + Quinol (rxn39005; gapfilling)
2 NADH + Ubiquinone-8 => 2 NAD + Ubiquinol-8 (rxn39006; gapfilling)
2 NADH + Ubiquinone-9 => 2 NAD + ubiquinol(9) (rxn39007; gapfilling)
2 NADH + Ubidecarenone => 2 NAD + ubiquinol(10) (rxn39008; gapfilling)
ubiquinol(10) + Oxidized-Ferroproteins <=> 2 H+ + Ubidecarenone + Reduced-Ferroproteins (rxn39009; gapfilling)
Glycerol-3-phosphate + p-Benzosemiquinone => H+ + Glycerone-phosphate + Quinol (rxn39010; gapfilling)
NADPH + Heptanal => NADP + 7 H+ + Phenylcarbinol (rxn39025; gapfilling)
NADH + Heptanal => NAD + 7 H+ + Phenylcarbinol (rxn39026; gapfilling)
H2O + alpha-D-Ribose 5-phosphate <=> Phosphate + D-Ribose (rxn39058; gapfilling)
NADPH + (2E)-Octadecenoyl-[acp] => NADP + Stearoyl-[acyl-carrier protein] (rxn39060; gapfilling)
H+ + 7 Isopentenyldiphosphate + Farnesyldiphosphate <=> 7 PPi + (E,E,E,E,E,E,E,Z,Z) Decaprenyl diphosphate (rxn39069; gapfilling)
1-4-Dihydroxy-2-naphthoate + Farnesylfarnesylgeraniol => CO2 + PPi + H+ + 2-Demethylmenaquinone 8 (rxn39094; gapfilling)
CPD-84 => 2 H+ + 2-Hydroxy-3-keto-5-methylthiopentenyl-1-phosphate (rxn39097; gapfilling)

These steps belong to the pathway Other reactions. (part 37 of 37)